Carbon fixation pathways in prokaryotes (pathway)

ModelSEED model template for microbial. Each reaction is followed by the functional roles that bring it into a model.

ATP + CoA + Citrate <=> ADP + Phosphate + Acetyl-CoA + Oxaloacetate (rxn00257; conditional)
  requires: Citrate lyase, subunit 1 (EC 2.3.3.8) OR Citrate lyase, subunit 2 (EC 2.3.3.8)
L-Citramalyl-CoA <=> Pyruvate + Acetyl-CoA (rxn00177; conditional)
  requires: malyl-CoA lyase (EC 4.1.3.24) OR citramalyl-CoA lyase (EC 4.1.3.25)
(3S)-Citryl-CoA <=> Acetyl-CoA + Oxaloacetate (rxn00259; conditional)
Succinyl-CoA + L-Malate <=> Succinate + Malyl-CoA (rxn00286; conditional)
Fumarate + FADH2 => FAD + Succinate (rxn00288; conditional)
  requires: Succinate dehydrogenase cytochrome b-556 subunit OR Succinate dehydrogenase hydrophobic membrane anchor protein OR (Succinate dehydrogenase flavoprotein subunit (EC 1.3.99.1) AND Succinate dehydrogenase cytochrome b558 subunit AND Succinate dehydrogenase iron-sulfur protein (EC 1.3.99.1)) OR Fumarate reductase subunit D OR Fumarate reductase flavoprotein subunit (EC 1.3.99.1) OR Fumarate reductase subunit C
NADPH + H+ + Acrylyl-CoA <=> NADP + Propionyl-CoA (rxn00668; conditional)
ATP + CoA + Citrate <=> ADP + Phosphate + (3S)-Citryl-CoA (rxn00971; conditional)
  requires: citrate---CoA ligase (EC 6.2.1.18)
ATP + CoA + 4-Hydroxybutanoate => PPi + AMP + 4-Hydroxybutyryl-CoA (rxn16139; conditional)
Mesaconyl-CoA <=> Mesaconyl-C4-CoA (rxn16143; conditional)
H2O + Mesaconyl-C4-CoA <=> L-Citramalyl-CoA (rxn16142; conditional)
ATP + CoA + Hydracrylic acid => PPi + AMP + 3-Hydroxypropanoyl-CoA (rxn16146; conditional)